Glycine biosynthesis in Porphyromonas gingivalis (strain ATCC 33277 / DSM 20709 / CIP 103683 / JCM 12257 / NCTC 11834 / 2561)

Class: Amino-acid biosynthesis

Sub-pathway: glycine from L-serine
Step 1 of 1: Serine hydroxymethyltransferase, gene glyA (PGN_0038), UniProt B2RGR2, EC 2.1.2.1
  (6R)-5,10-methylene-5,6,7,8-tetrahydrofolate + glycine + H2O = (6S)-5,6,7,8-tetrahydrofolate + L-serine [RHEA:15481]
  Cofactors: pyridoxal 5'-phosphate
  Location: Cytoplasm
  Function: Catalyzes the reversible interconversion of serine and glycine with tetrahydrofolate (THF) serving as the one-carbon carrier. This reaction serves as the major source of one-carbon groups required for the biosynthesis of purines, thymidylate, methionine, and other important biomolecules. Also exhibits THF-independent aldolase activity toward beta-hydroxyamino acids, producing glycine and aldehydes, via a retro-aldol mechanism.
  Evidence for the pathway: by sequence model
